an S-alkyl-L-cysteine + H2O = an alkyl thiol + pyruvate + NH4(+)
Rhea reaction RHEA:22424

Left side:
- an S-alkyl-L-cysteine [S-alkyl-L-cysteine zwitterion]: CHEBI:82710; formula C3H6NO2SR, charge 0; SMILES *SC[C@H]([NH3+])C(=O)[O-]
- H2O [water]: CHEBI:15377; formula H2O, charge 0; SMILES O
Right side:
- an alkyl thiol [alkanethiol]: CHEBI:47908; formula HSR, charge 0; SMILES *S
- pyruvate: CHEBI:15361; formula C3H3O3, charge -1; SMILES CC(=O)C(=O)[O-]
- NH4(+) [ammonium]: CHEBI:28938; formula H4N, charge 1; SMILES [NH4+]
Reaction SMILES (left to right): *SC[C@H]([NH3+])C(=O)[O-].[H]O[H]>>*S.CC(=O)C(=O)[O-].[H][N+]([H])([H])[H]
Status: approved, chemically balanced.
Gene Ontology function: GO:0047804 cysteine-S-conjugate beta-lyase activity
Cross-references: KEGG R02953; MetaCyc S-ALKYLCYSTEINE-LYASE-RXN
Comment: Multi-step reaction: RHEA:43016 + RHEA:40667 + RHEA:40671. Published in: Nomura, J., Nishizuka, Y. and Hayaishi, O. S-Alkylcysteinase: enzymatic cleavage of S-methyl-L-cysteine and its sulfoxide. J. Biol. Chem. 238 (1963) 1441–1446.
Specific form of: an S-substituted L-cysteine + H2O = a thiol + pyruvate + NH4(+) (RHEA:18121)
General form of 1 reaction(s):
- S-ethyl-L-cysteine + H2O = ethanethiol + pyruvate + NH4(+) (RHEA:64760)
